Organism: Shewanella baltica (strain OS185)

Sub-pathway: S-methyl-5-thio-alpha-D-ribose 1-phosphate from S-methyl-5'-thioadenosine (hydrolase route)
Step 1 of 2: 5'-methylthioadenosine/S-adenosylhomocysteine nucleosidase, gene mtnN (Shew185_1220), UniProt A6WKN2, EC 3.2.2.9
  S-adenosyl-L-homocysteine + H2O = S-(5-deoxy-D-ribos-5-yl)-L-homocysteine + adenine [RHEA:17805]
  S-methyl-5'-thioadenosine + H2O = 5-(methylsulfanyl)-D-ribose + adenine [RHEA:13617]
  5'-deoxyadenosine + H2O => 5-deoxy-D-ribose + adenine [RHEA:29859]
  Function: Catalyzes the irreversible cleavage of the glycosidic bond in both 5'-methylthioadenosine (MTA) and S-adenosylhomocysteine (SAH/AdoHcy) to adenine and the corresponding thioribose, 5'-methylthioribose and S-ribosylhomocysteine, respectively. Also cleaves 5'-deoxyadenosine, a toxic by-product of radical S-adenosylmethionine (SAM) enzymes, into 5-deoxyribose and adenine.
  Evidence for the pathway: by sequence model

Sub-pathway: L-methionine from S-methyl-5-thio-alpha-D-ribose 1-phosphate
Step 3 of 6: Enolase-phosphatase E1, gene mtnC (Shew185_0085), UniProt A6WHG9, EC 3.1.3.77
  5-methylsulfanyl-2,3-dioxopentyl phosphate + H2O = 1,2-dihydroxy-5-(methylsulfanyl)pent-1-en-3-one + phosphate [RHEA:21700]
  Cofactors: Mg(2+)
  Evidence for the pathway: by sequence model
Step 4 of 6: Enolase-phosphatase E1, gene mtnC (Shew185_0085), UniProt A6WHG9, EC 3.1.3.77
  5-methylsulfanyl-2,3-dioxopentyl phosphate + H2O = 1,2-dihydroxy-5-(methylsulfanyl)pent-1-en-3-one + phosphate [RHEA:21700]
  Cofactors: Mg(2+)
  Function: Bifunctional enzyme that catalyzes the enolization of 2,3-diketo-5-methylthiopentyl-1-phosphate (DK-MTP-1-P) into the intermediate 2-hydroxy-3-keto-5-methylthiopentenyl-1-phosphate (HK-MTPenyl-1-P), which is then dephosphorylated to form the acireductone 1,2-dihydroxy-3-keto-5-methylthiopentene (DHK-MTPene).
  Evidence for the pathway: by sequence model

Pathway: L-methionine biosynthesis via salvage pathway (amino-acid biosynthesis) in Shewanella baltica (strain OS185).
